BioModels MODEL1112100000: Jönsson2005_WUSCHELexpression_ShootApicalMeristem (part 13 of 29)

Publication: PMID 15961462

This is a Systems Biology Markup Language (SBML) file, generated by MathSBML 2.5.13 (4 May 2006) 13-May-2006 20:05:11.205513. SBML is a form of XML, and most XML files will not display properly in an internet browser. To view the contents of an XML file use the "Page Source" or equivalent button on you browser.

1549. Brusselator Conversion of B to A in Cell 31: 2 Brusselator Variable A in Cell 31 [Cell 31] + Brusselator Variable B in Cell 31 [Cell 31] => 3 Brusselator Variable A in Cell 31 [Cell 31]
   rate = A_31^2 * B_31 * c
1550. Brusselator Conversion of B to A in Cell 32: 2 Brusselator Variable A in Cell 32 [Cell 32] + Brusselator Variable B in Cell 32 [Cell 32] => 3 Brusselator Variable A in Cell 32 [Cell 32]
   rate = A_32^2 * B_32 * c
1551. Brusselator Conversion of B to A in Cell 33: 2 Brusselator Variable A in Cell 33 [Cell 33] + Brusselator Variable B in Cell 33 [Cell 33] => 3 Brusselator Variable A in Cell 33 [Cell 33]
   rate = A_33^2 * B_33 * c
1552. Brusselator Conversion of B to A in Cell 34: 2 Brusselator Variable A in Cell 34 [Cell 34] + Brusselator Variable B in Cell 34 [Cell 34] => 3 Brusselator Variable A in Cell 34 [Cell 34]
   rate = A_34^2 * B_34 * c
1553. Brusselator Conversion of B to A in Cell 35: 2 Brusselator Variable A in Cell 35 [Cell 35] + Brusselator Variable B in Cell 35 [Cell 35] => 3 Brusselator Variable A in Cell 35 [Cell 35]
   rate = A_35^2 * B_35 * c
1554. Brusselator Conversion of B to A in Cell 36: 2 Brusselator Variable A in Cell 36 [Cell 36] + Brusselator Variable B in Cell 36 [Cell 36] => 3 Brusselator Variable A in Cell 36 [Cell 36]
   rate = A_36^2 * B_36 * c
1555. Brusselator Conversion of B to A in Cell 37: 2 Brusselator Variable A in Cell 37 [Cell 37] + Brusselator Variable B in Cell 37 [Cell 37] => 3 Brusselator Variable A in Cell 37 [Cell 37]
   rate = A_37^2 * B_37 * c
1556. Brusselator Conversion of B to A in Cell 38: 2 Brusselator Variable A in Cell 38 [Cell 38] + Brusselator Variable B in Cell 38 [Cell 38] => 3 Brusselator Variable A in Cell 38 [Cell 38]
   rate = A_38^2 * B_38 * c
1557. Brusselator Conversion of B to A in Cell 39: 2 Brusselator Variable A in Cell 39 [Cell 39] + Brusselator Variable B in Cell 39 [Cell 39] => 3 Brusselator Variable A in Cell 39 [Cell 39]
   rate = A_39^2 * B_39 * c
1558. Brusselator Conversion of B to A in Cell 40: 2 Brusselator Variable A in Cell 40 [Cell 40] + Brusselator Variable B in Cell 40 [Cell 40] => 3 Brusselator Variable A in Cell 40 [Cell 40]
   rate = A_40^2 * B_40 * c
1559. Brusselator Conversion of B to A in Cell 41: 2 Brusselator Variable A in Cell 41 [Cell 41] + Brusselator Variable B in Cell 41 [Cell 41] => 3 Brusselator Variable A in Cell 41 [Cell 41]
   rate = A_41^2 * B_41 * c
1560. Brusselator Conversion of B to A in Cell 42: 2 Brusselator Variable A in Cell 42 [Cell 42] + Brusselator Variable B in Cell 42 [Cell 42] => 3 Brusselator Variable A in Cell 42 [Cell 42]
   rate = A_42^2 * B_42 * c
1561. Brusselator Conversion of B to A in Cell 43: 2 Brusselator Variable A in Cell 43 [Cell 43] + Brusselator Variable B in Cell 43 [Cell 43] => 3 Brusselator Variable A in Cell 43 [Cell 43]
   rate = A_43^2 * B_43 * c
1562. Brusselator Conversion of B to A in Cell 44: 2 Brusselator Variable A in Cell 44 [Cell 44] + Brusselator Variable B in Cell 44 [Cell 44] => 3 Brusselator Variable A in Cell 44 [Cell 44]
   rate = A_44^2 * B_44 * c
1563. Brusselator Conversion of B to A in Cell 45: 2 Brusselator Variable A in Cell 45 [Cell 45] + Brusselator Variable B in Cell 45 [Cell 45] => 3 Brusselator Variable A in Cell 45 [Cell 45]
   rate = A_45^2 * B_45 * c
1564. Brusselator Conversion of B to A in Cell 46: 2 Brusselator Variable A in Cell 46 [Cell 46] + Brusselator Variable B in Cell 46 [Cell 46] => 3 Brusselator Variable A in Cell 46 [Cell 46]
   rate = A_46^2 * B_46 * c
1565. Brusselator Conversion of B to A in Cell 47: 2 Brusselator Variable A in Cell 47 [Cell 47] + Brusselator Variable B in Cell 47 [Cell 47] => 3 Brusselator Variable A in Cell 47 [Cell 47]
   rate = A_47^2 * B_47 * c
1566. Brusselator Conversion of B to A in Cell 48: 2 Brusselator Variable A in Cell 48 [Cell 48] + Brusselator Variable B in Cell 48 [Cell 48] => 3 Brusselator Variable A in Cell 48 [Cell 48]
   rate = A_48^2 * B_48 * c
1567. Brusselator Conversion of B to A in Cell 49: 2 Brusselator Variable A in Cell 49 [Cell 49] + Brusselator Variable B in Cell 49 [Cell 49] => 3 Brusselator Variable A in Cell 49 [Cell 49]
   rate = A_49^2 * B_49 * c
1568. Brusselator Conversion of B to A in Cell 50: 2 Brusselator Variable A in Cell 50 [Cell 50] + Brusselator Variable B in Cell 50 [Cell 50] => 3 Brusselator Variable A in Cell 50 [Cell 50]
   rate = A_50^2 * B_50 * c
1569. Brusselator Conversion of B to A in Cell 51: 2 Brusselator Variable A in Cell 51 [Cell 51] + Brusselator Variable B in Cell 51 [Cell 51] => 3 Brusselator Variable A in Cell 51 [Cell 51]
   rate = A_51^2 * B_51 * c
1570. Brusselator Conversion of B to A in Cell 52: 2 Brusselator Variable A in Cell 52 [Cell 52] + Brusselator Variable B in Cell 52 [Cell 52] => 3 Brusselator Variable A in Cell 52 [Cell 52]
   rate = A_52^2 * B_52 * c
1571. Brusselator Conversion of B to A in Cell 53: 2 Brusselator Variable A in Cell 53 [Cell 53] + Brusselator Variable B in Cell 53 [Cell 53] => 3 Brusselator Variable A in Cell 53 [Cell 53]
   rate = A_53^2 * B_53 * c
1572. Brusselator Conversion of B to A in Cell 54: 2 Brusselator Variable A in Cell 54 [Cell 54] + Brusselator Variable B in Cell 54 [Cell 54] => 3 Brusselator Variable A in Cell 54 [Cell 54]
   rate = A_54^2 * B_54 * c
1573. Brusselator Conversion of B to A in Cell 55: 2 Brusselator Variable A in Cell 55 [Cell 55] + Brusselator Variable B in Cell 55 [Cell 55] => 3 Brusselator Variable A in Cell 55 [Cell 55]
   rate = A_55^2 * B_55 * c
1574. Brusselator Conversion of B to A in Cell 56: 2 Brusselator Variable A in Cell 56 [Cell 56] + Brusselator Variable B in Cell 56 [Cell 56] => 3 Brusselator Variable A in Cell 56 [Cell 56]
   rate = A_56^2 * B_56 * c
1575. Brusselator Conversion of B to A in Cell 57: 2 Brusselator Variable A in Cell 57 [Cell 57] + Brusselator Variable B in Cell 57 [Cell 57] => 3 Brusselator Variable A in Cell 57 [Cell 57]
   rate = A_57^2 * B_57 * c
1576. Brusselator Conversion of B to A in Cell 58: 2 Brusselator Variable A in Cell 58 [Cell 58] + Brusselator Variable B in Cell 58 [Cell 58] => 3 Brusselator Variable A in Cell 58 [Cell 58]
   rate = A_58^2 * B_58 * c
1577. Brusselator Conversion of B to A in Cell 59: 2 Brusselator Variable A in Cell 59 [Cell 59] + Brusselator Variable B in Cell 59 [Cell 59] => 3 Brusselator Variable A in Cell 59 [Cell 59]
   rate = A_59^2 * B_59 * c
1578. Brusselator Conversion of B to A in Cell 60: 2 Brusselator Variable A in Cell 60 [Cell 60] + Brusselator Variable B in Cell 60 [Cell 60] => 3 Brusselator Variable A in Cell 60 [Cell 60]
   rate = A_60^2 * B_60 * c
1579. Brusselator Conversion of B to A in Cell 61: 2 Brusselator Variable A in Cell 61 [Cell 61] + Brusselator Variable B in Cell 61 [Cell 61] => 3 Brusselator Variable A in Cell 61 [Cell 61]
   rate = A_61^2 * B_61 * c
1580. Brusselator Conversion of B to A in Cell 62: 2 Brusselator Variable A in Cell 62 [Cell 62] + Brusselator Variable B in Cell 62 [Cell 62] => 3 Brusselator Variable A in Cell 62 [Cell 62]
   rate = A_62^2 * B_62 * c
1581. Brusselator Conversion of B to A in Cell 63: 2 Brusselator Variable A in Cell 63 [Cell 63] + Brusselator Variable B in Cell 63 [Cell 63] => 3 Brusselator Variable A in Cell 63 [Cell 63]
   rate = A_63^2 * B_63 * c
1582. Brusselator Conversion of B to A in Cell 64: 2 Brusselator Variable A in Cell 64 [Cell 64] + Brusselator Variable B in Cell 64 [Cell 64] => 3 Brusselator Variable A in Cell 64 [Cell 64]
   rate = A_64^2 * B_64 * c
1583. Brusselator Conversion of B to A in Cell 65: 2 Brusselator Variable A in Cell 65 [Cell 65] + Brusselator Variable B in Cell 65 [Cell 65] => 3 Brusselator Variable A in Cell 65 [Cell 65]
   rate = A_65^2 * B_65 * c
1584. Brusselator Conversion of B to A in Cell 66: 2 Brusselator Variable A in Cell 66 [Cell 66] + Brusselator Variable B in Cell 66 [Cell 66] => 3 Brusselator Variable A in Cell 66 [Cell 66]
   rate = A_66^2 * B_66 * c
1585. Brusselator Conversion of B to A in Cell 67: 2 Brusselator Variable A in Cell 67 [Cell 67] + Brusselator Variable B in Cell 67 [Cell 67] => 3 Brusselator Variable A in Cell 67 [Cell 67]
   rate = A_67^2 * B_67 * c
1586. Brusselator Conversion of B to A in Cell 68: 2 Brusselator Variable A in Cell 68 [Cell 68] + Brusselator Variable B in Cell 68 [Cell 68] => 3 Brusselator Variable A in Cell 68 [Cell 68]
   rate = A_68^2 * B_68 * c
1587. Brusselator Conversion of B to A in Cell 69: 2 Brusselator Variable A in Cell 69 [Cell 69] + Brusselator Variable B in Cell 69 [Cell 69] => 3 Brusselator Variable A in Cell 69 [Cell 69]
   rate = A_69^2 * B_69 * c
1588. Brusselator Conversion of B to A in Cell 70: 2 Brusselator Variable A in Cell 70 [Cell 70] + Brusselator Variable B in Cell 70 [Cell 70] => 3 Brusselator Variable A in Cell 70 [Cell 70]
   rate = A_70^2 * B_70 * c
1589. Brusselator Conversion of B to A in Cell 71: 2 Brusselator Variable A in Cell 71 [Cell 71] + Brusselator Variable B in Cell 71 [Cell 71] => 3 Brusselator Variable A in Cell 71 [Cell 71]
   rate = A_71^2 * B_71 * c
1590. Brusselator Conversion of B to A in Cell 72: 2 Brusselator Variable A in Cell 72 [Cell 72] + Brusselator Variable B in Cell 72 [Cell 72] => 3 Brusselator Variable A in Cell 72 [Cell 72]
   rate = A_72^2 * B_72 * c
1591. Brusselator Conversion of B to A in Cell 73: 2 Brusselator Variable A in Cell 73 [Cell 73] + Brusselator Variable B in Cell 73 [Cell 73] => 3 Brusselator Variable A in Cell 73 [Cell 73]
   rate = A_73^2 * B_73 * c
1592. Brusselator Conversion of B to A in Cell 74: 2 Brusselator Variable A in Cell 74 [Cell 74] + Brusselator Variable B in Cell 74 [Cell 74] => 3 Brusselator Variable A in Cell 74 [Cell 74]
   rate = A_74^2 * B_74 * c
1593. Brusselator Conversion of B to A in Cell 75: 2 Brusselator Variable A in Cell 75 [Cell 75] + Brusselator Variable B in Cell 75 [Cell 75] => 3 Brusselator Variable A in Cell 75 [Cell 75]
   rate = A_75^2 * B_75 * c
1594. Brusselator Conversion of B to A in Cell 76: 2 Brusselator Variable A in Cell 76 [Cell 76] + Brusselator Variable B in Cell 76 [Cell 76] => 3 Brusselator Variable A in Cell 76 [Cell 76]
   rate = A_76^2 * B_76 * c
1595. Brusselator Conversion of B to A in Cell 77: 2 Brusselator Variable A in Cell 77 [Cell 77] + Brusselator Variable B in Cell 77 [Cell 77] => 3 Brusselator Variable A in Cell 77 [Cell 77]
   rate = A_77^2 * B_77 * c
1596. Brusselator Conversion of B to A in Cell 78: 2 Brusselator Variable A in Cell 78 [Cell 78] + Brusselator Variable B in Cell 78 [Cell 78] => 3 Brusselator Variable A in Cell 78 [Cell 78]
   rate = A_78^2 * B_78 * c
1597. Brusselator Conversion of B to A in Cell 79: 2 Brusselator Variable A in Cell 79 [Cell 79] + Brusselator Variable B in Cell 79 [Cell 79] => 3 Brusselator Variable A in Cell 79 [Cell 79]
   rate = A_79^2 * B_79 * c
1598. Brusselator Conversion of B to A in Cell 80: 2 Brusselator Variable A in Cell 80 [Cell 80] + Brusselator Variable B in Cell 80 [Cell 80] => 3 Brusselator Variable A in Cell 80 [Cell 80]
   rate = A_80^2 * B_80 * c
1599. Brusselator Conversion of B to A in Cell 81: 2 Brusselator Variable A in Cell 81 [Cell 81] + Brusselator Variable B in Cell 81 [Cell 81] => 3 Brusselator Variable A in Cell 81 [Cell 81]
   rate = A_81^2 * B_81 * c
1600. Brusselator Conversion of B to A in Cell 82: 2 Brusselator Variable A in Cell 82 [Cell 82] + Brusselator Variable B in Cell 82 [Cell 82] => 3 Brusselator Variable A in Cell 82 [Cell 82]
   rate = A_82^2 * B_82 * c
1601. Brusselator Conversion of B to A in Cell 83: 2 Brusselator Variable A in Cell 83 [Cell 83] + Brusselator Variable B in Cell 83 [Cell 83] => 3 Brusselator Variable A in Cell 83 [Cell 83]
   rate = A_83^2 * B_83 * c
1602. Brusselator Conversion of B to A in Cell 84: 2 Brusselator Variable A in Cell 84 [Cell 84] + Brusselator Variable B in Cell 84 [Cell 84] => 3 Brusselator Variable A in Cell 84 [Cell 84]
   rate = A_84^2 * B_84 * c
1603. Brusselator Conversion of B to A in Cell 85: 2 Brusselator Variable A in Cell 85 [Cell 85] + Brusselator Variable B in Cell 85 [Cell 85] => 3 Brusselator Variable A in Cell 85 [Cell 85]
   rate = A_85^2 * B_85 * c
1604. Brusselator Conversion of B to A in Cell 86: 2 Brusselator Variable A in Cell 86 [Cell 86] + Brusselator Variable B in Cell 86 [Cell 86] => 3 Brusselator Variable A in Cell 86 [Cell 86]
   rate = A_86^2 * B_86 * c
1605. Brusselator Conversion of B to A in Cell 87: 2 Brusselator Variable A in Cell 87 [Cell 87] + Brusselator Variable B in Cell 87 [Cell 87] => 3 Brusselator Variable A in Cell 87 [Cell 87]
   rate = A_87^2 * B_87 * c
1606. Brusselator Conversion of B to A in Cell 88: 2 Brusselator Variable A in Cell 88 [Cell 88] + Brusselator Variable B in Cell 88 [Cell 88] => 3 Brusselator Variable A in Cell 88 [Cell 88]
   rate = A_88^2 * B_88 * c
1607. Brusselator Conversion of B to A in Cell 89: 2 Brusselator Variable A in Cell 89 [Cell 89] + Brusselator Variable B in Cell 89 [Cell 89] => 3 Brusselator Variable A in Cell 89 [Cell 89]
   rate = A_89^2 * B_89 * c
1608. Brusselator Conversion of B to A in Cell 90: 2 Brusselator Variable A in Cell 90 [Cell 90] + Brusselator Variable B in Cell 90 [Cell 90] => 3 Brusselator Variable A in Cell 90 [Cell 90]
   rate = A_90^2 * B_90 * c
1609. Brusselator Conversion of B to A in Cell 91: 2 Brusselator Variable A in Cell 91 [Cell 91] + Brusselator Variable B in Cell 91 [Cell 91] => 3 Brusselator Variable A in Cell 91 [Cell 91]
   rate = A_91^2 * B_91 * c
1610. Brusselator Conversion of B to A in Cell 92: 2 Brusselator Variable A in Cell 92 [Cell 92] + Brusselator Variable B in Cell 92 [Cell 92] => 3 Brusselator Variable A in Cell 92 [Cell 92]
   rate = A_92^2 * B_92 * c
1611. Brusselator Conversion of B to A in Cell 93: 2 Brusselator Variable A in Cell 93 [Cell 93] + Brusselator Variable B in Cell 93 [Cell 93] => 3 Brusselator Variable A in Cell 93 [Cell 93]
   rate = A_93^2 * B_93 * c
1612. Brusselator Conversion of B to A in Cell 94: 2 Brusselator Variable A in Cell 94 [Cell 94] + Brusselator Variable B in Cell 94 [Cell 94] => 3 Brusselator Variable A in Cell 94 [Cell 94]
   rate = A_94^2 * B_94 * c
1613. Brusselator Conversion of B to A in Cell 95: 2 Brusselator Variable A in Cell 95 [Cell 95] + Brusselator Variable B in Cell 95 [Cell 95] => 3 Brusselator Variable A in Cell 95 [Cell 95]
   rate = A_95^2 * B_95 * c
1614. Brusselator Conversion of B to A in Cell 96: 2 Brusselator Variable A in Cell 96 [Cell 96] + Brusselator Variable B in Cell 96 [Cell 96] => 3 Brusselator Variable A in Cell 96 [Cell 96]
   rate = A_96^2 * B_96 * c
1615. Brusselator Conversion of B to A in Cell 97: 2 Brusselator Variable A in Cell 97 [Cell 97] + Brusselator Variable B in Cell 97 [Cell 97] => 3 Brusselator Variable A in Cell 97 [Cell 97]
   rate = A_97^2 * B_97 * c
1616. Brusselator Conversion of B to A in Cell 98: 2 Brusselator Variable A in Cell 98 [Cell 98] + Brusselator Variable B in Cell 98 [Cell 98] => 3 Brusselator Variable A in Cell 98 [Cell 98]
   rate = A_98^2 * B_98 * c
1617. Brusselator Conversion of B to A in Cell 99: 2 Brusselator Variable A in Cell 99 [Cell 99] + Brusselator Variable B in Cell 99 [Cell 99] => 3 Brusselator Variable A in Cell 99 [Cell 99]
   rate = A_99^2 * B_99 * c
1618. Brusselator Conversion of B to A in Cell 100: 2 Brusselator Variable A in Cell 100 [Cell 100] + Brusselator Variable B in Cell 100 [Cell 100] => 3 Brusselator Variable A in Cell 100 [Cell 100]
   rate = A_100^2 * B_100 * c
1619. Brusselator Conversion of B to A in Cell 101: 2 Brusselator Variable A in Cell 101 [Cell 101] + Brusselator Variable B in Cell 101 [Cell 101] => 3 Brusselator Variable A in Cell 101 [Cell 101]
   rate = A_101^2 * B_101 * c
1620. Brusselator Conversion of B to A in Cell 102: 2 Brusselator Variable A in Cell 102 [Cell 102] + Brusselator Variable B in Cell 102 [Cell 102] => 3 Brusselator Variable A in Cell 102 [Cell 102]
   rate = A_102^2 * B_102 * c
1621. Brusselator Conversion of B to A in Cell 103: 2 Brusselator Variable A in Cell 103 [Cell 103] + Brusselator Variable B in Cell 103 [Cell 103] => 3 Brusselator Variable A in Cell 103 [Cell 103]
   rate = A_103^2 * B_103 * c
1622. Brusselator Conversion of B to A in Cell 104: 2 Brusselator Variable A in Cell 104 [Cell 104] + Brusselator Variable B in Cell 104 [Cell 104] => 3 Brusselator Variable A in Cell 104 [Cell 104]
   rate = A_104^2 * B_104 * c
1623. Brusselator Conversion of B to A in Cell 105: 2 Brusselator Variable A in Cell 105 [Cell 105] + Brusselator Variable B in Cell 105 [Cell 105] => 3 Brusselator Variable A in Cell 105 [Cell 105]
   rate = A_105^2 * B_105 * c
1624. Brusselator Conversion of B to A in Cell 106: 2 Brusselator Variable A in Cell 106 [Cell 106] + Brusselator Variable B in Cell 106 [Cell 106] => 3 Brusselator Variable A in Cell 106 [Cell 106]
   rate = A_106^2 * B_106 * c
1625. Brusselator Conversion of B to A in Cell 107: 2 Brusselator Variable A in Cell 107 [Cell 107] + Brusselator Variable B in Cell 107 [Cell 107] => 3 Brusselator Variable A in Cell 107 [Cell 107]
   rate = A_107^2 * B_107 * c
1626. Brusselator Conversion of B to A in Cell 108: 2 Brusselator Variable A in Cell 108 [Cell 108] + Brusselator Variable B in Cell 108 [Cell 108] => 3 Brusselator Variable A in Cell 108 [Cell 108]
   rate = A_108^2 * B_108 * c
1627. Brusselator Conversion of B to A in Cell 109: 2 Brusselator Variable A in Cell 109 [Cell 109] + Brusselator Variable B in Cell 109 [Cell 109] => 3 Brusselator Variable A in Cell 109 [Cell 109]
   rate = A_109^2 * B_109 * c
1628. Brusselator Conversion of B to A in Cell 110: 2 Brusselator Variable A in Cell 110 [Cell 110] + Brusselator Variable B in Cell 110 [Cell 110] => 3 Brusselator Variable A in Cell 110 [Cell 110]
   rate = A_110^2 * B_110 * c
1629. Brusselator Conversion of B to A in Cell 111: 2 Brusselator Variable A in Cell 111 [Cell 111] + Brusselator Variable B in Cell 111 [Cell 111] => 3 Brusselator Variable A in Cell 111 [Cell 111]
   rate = A_111^2 * B_111 * c
1630. Brusselator Conversion of B to A in Cell 112: 2 Brusselator Variable A in Cell 112 [Cell 112] + Brusselator Variable B in Cell 112 [Cell 112] => 3 Brusselator Variable A in Cell 112 [Cell 112]
   rate = A_112^2 * B_112 * c
1631. Brusselator Conversion of B to A in Cell 113: 2 Brusselator Variable A in Cell 113 [Cell 113] + Brusselator Variable B in Cell 113 [Cell 113] => 3 Brusselator Variable A in Cell 113 [Cell 113]
   rate = A_113^2 * B_113 * c
1632. Brusselator Conversion of B to A in Cell 114: 2 Brusselator Variable A in Cell 114 [Cell 114] + Brusselator Variable B in Cell 114 [Cell 114] => 3 Brusselator Variable A in Cell 114 [Cell 114]
   rate = A_114^2 * B_114 * c
1633. Brusselator Conversion of B to A in Cell 115: 2 Brusselator Variable A in Cell 115 [Cell 115] + Brusselator Variable B in Cell 115 [Cell 115] => 3 Brusselator Variable A in Cell 115 [Cell 115]
   rate = A_115^2 * B_115 * c
1634. Brusselator Conversion of B to A in Cell 116: 2 Brusselator Variable A in Cell 116 [Cell 116] + Brusselator Variable B in Cell 116 [Cell 116] => 3 Brusselator Variable A in Cell 116 [Cell 116]
   rate = A_116^2 * B_116 * c
1635. Brusselator Conversion of B to A in Cell 117: 2 Brusselator Variable A in Cell 117 [Cell 117] + Brusselator Variable B in Cell 117 [Cell 117] => 3 Brusselator Variable A in Cell 117 [Cell 117]
   rate = A_117^2 * B_117 * c
1636. Brusselator Conversion of B to A in Cell 118: 2 Brusselator Variable A in Cell 118 [Cell 118] + Brusselator Variable B in Cell 118 [Cell 118] => 3 Brusselator Variable A in Cell 118 [Cell 118]
   rate = A_118^2 * B_118 * c
1637. Brusselator Conversion of B to A in Cell 119: 2 Brusselator Variable A in Cell 119 [Cell 119] + Brusselator Variable B in Cell 119 [Cell 119] => 3 Brusselator Variable A in Cell 119 [Cell 119]
   rate = A_119^2 * B_119 * c
1638. Brusselator Conversion of B to A in Cell 120: 2 Brusselator Variable A in Cell 120 [Cell 120] + Brusselator Variable B in Cell 120 [Cell 120] => 3 Brusselator Variable A in Cell 120 [Cell 120]
   rate = A_120^2 * B_120 * c
1639. Brusselator Conversion of B to A in Cell 121: 2 Brusselator Variable A in Cell 121 [Cell 121] + Brusselator Variable B in Cell 121 [Cell 121] => 3 Brusselator Variable A in Cell 121 [Cell 121]
   rate = A_121^2 * B_121 * c
1640. Brusselator Conversion of B to A in Cell 122: 2 Brusselator Variable A in Cell 122 [Cell 122] + Brusselator Variable B in Cell 122 [Cell 122] => 3 Brusselator Variable A in Cell 122 [Cell 122]
   rate = A_122^2 * B_122 * c
1641. Brusselator Conversion of B to A in Cell 123: 2 Brusselator Variable A in Cell 123 [Cell 123] + Brusselator Variable B in Cell 123 [Cell 123] => 3 Brusselator Variable A in Cell 123 [Cell 123]
   rate = A_123^2 * B_123 * c
1642. Brusselator Conversion of B to A in Cell 124: 2 Brusselator Variable A in Cell 124 [Cell 124] + Brusselator Variable B in Cell 124 [Cell 124] => 3 Brusselator Variable A in Cell 124 [Cell 124]
   rate = A_124^2 * B_124 * c
1643. Brusselator Conversion of B to A in Cell 125: 2 Brusselator Variable A in Cell 125 [Cell 125] + Brusselator Variable B in Cell 125 [Cell 125] => 3 Brusselator Variable A in Cell 125 [Cell 125]
   rate = A_125^2 * B_125 * c
1644. Brusselator Conversion of B to A in Cell 126: 2 Brusselator Variable A in Cell 126 [Cell 126] + Brusselator Variable B in Cell 126 [Cell 126] => 3 Brusselator Variable A in Cell 126 [Cell 126]
   rate = A_126^2 * B_126 * c
1645. Brusselator Conversion of B to A in Cell 127: 2 Brusselator Variable A in Cell 127 [Cell 127] + Brusselator Variable B in Cell 127 [Cell 127] => 3 Brusselator Variable A in Cell 127 [Cell 127]
   rate = A_127^2 * B_127 * c
1646. Brusselator Conversion of B to A in Cell 128: 2 Brusselator Variable A in Cell 128 [Cell 128] + Brusselator Variable B in Cell 128 [Cell 128] => 3 Brusselator Variable A in Cell 128 [Cell 128]
   rate = A_128^2 * B_128 * c
1647. Brusselator Conversion of B to A in Cell 129: 2 Brusselator Variable A in Cell 129 [Cell 129] + Brusselator Variable B in Cell 129 [Cell 129] => 3 Brusselator Variable A in Cell 129 [Cell 129]
   rate = A_129^2 * B_129 * c
1648. Brusselator Conversion of B to A in Cell 130: 2 Brusselator Variable A in Cell 130 [Cell 130] + Brusselator Variable B in Cell 130 [Cell 130] => 3 Brusselator Variable A in Cell 130 [Cell 130]
   rate = A_130^2 * B_130 * c
1649. Brusselator Conversion of B to A in Cell 131: 2 Brusselator Variable A in Cell 131 [Cell 131] + Brusselator Variable B in Cell 131 [Cell 131] => 3 Brusselator Variable A in Cell 131 [Cell 131]
   rate = A_131^2 * B_131 * c
1650. Brusselator Conversion of B to A in Cell 132: 2 Brusselator Variable A in Cell 132 [Cell 132] + Brusselator Variable B in Cell 132 [Cell 132] => 3 Brusselator Variable A in Cell 132 [Cell 132]
   rate = A_132^2 * B_132 * c
1651. Brusselator Conversion of B to A in Cell 133: 2 Brusselator Variable A in Cell 133 [Cell 133] + Brusselator Variable B in Cell 133 [Cell 133] => 3 Brusselator Variable A in Cell 133 [Cell 133]
   rate = A_133^2 * B_133 * c
1652. Brusselator Conversion of B to A in Cell 134: 2 Brusselator Variable A in Cell 134 [Cell 134] + Brusselator Variable B in Cell 134 [Cell 134] => 3 Brusselator Variable A in Cell 134 [Cell 134]
   rate = A_134^2 * B_134 * c
1653. Brusselator Conversion of B to A in Cell 135: 2 Brusselator Variable A in Cell 135 [Cell 135] + Brusselator Variable B in Cell 135 [Cell 135] => 3 Brusselator Variable A in Cell 135 [Cell 135]
   rate = A_135^2 * B_135 * c
1654. Brusselator Conversion of B to A in Cell 136: 2 Brusselator Variable A in Cell 136 [Cell 136] + Brusselator Variable B in Cell 136 [Cell 136] => 3 Brusselator Variable A in Cell 136 [Cell 136]
   rate = A_136^2 * B_136 * c
1655. Brusselator Conversion of B to A in Cell 137: 2 Brusselator Variable A in Cell 137 [Cell 137] + Brusselator Variable B in Cell 137 [Cell 137] => 3 Brusselator Variable A in Cell 137 [Cell 137]
   rate = A_137^2 * B_137 * c
1656. Brusselator Conversion of B to A in Cell 138: 2 Brusselator Variable A in Cell 138 [Cell 138] + Brusselator Variable B in Cell 138 [Cell 138] => 3 Brusselator Variable A in Cell 138 [Cell 138]
   rate = A_138^2 * B_138 * c
1657. Brusselator Conversion of B to A in Cell 139: 2 Brusselator Variable A in Cell 139 [Cell 139] + Brusselator Variable B in Cell 139 [Cell 139] => 3 Brusselator Variable A in Cell 139 [Cell 139]
   rate = A_139^2 * B_139 * c
1658. Brusselator Conversion of B to A in Cell 140: 2 Brusselator Variable A in Cell 140 [Cell 140] + Brusselator Variable B in Cell 140 [Cell 140] => 3 Brusselator Variable A in Cell 140 [Cell 140]
   rate = A_140^2 * B_140 * c
1659. Brusselator Conversion of B to A in Cell 141: 2 Brusselator Variable A in Cell 141 [Cell 141] + Brusselator Variable B in Cell 141 [Cell 141] => 3 Brusselator Variable A in Cell 141 [Cell 141]
   rate = A_141^2 * B_141 * c
1660. Brusselator Conversion of B to A in Cell 142: 2 Brusselator Variable A in Cell 142 [Cell 142] + Brusselator Variable B in Cell 142 [Cell 142] => 3 Brusselator Variable A in Cell 142 [Cell 142]
   rate = A_142^2 * B_142 * c
1661. Brusselator Conversion of B to A in Cell 143: 2 Brusselator Variable A in Cell 143 [Cell 143] + Brusselator Variable B in Cell 143 [Cell 143] => 3 Brusselator Variable A in Cell 143 [Cell 143]
   rate = A_143^2 * B_143 * c
1662. Brusselator Conversion of B to A in Cell 144: 2 Brusselator Variable A in Cell 144 [Cell 144] + Brusselator Variable B in Cell 144 [Cell 144] => 3 Brusselator Variable A in Cell 144 [Cell 144]
   rate = A_144^2 * B_144 * c
1663. Brusselator Conversion of B to A in Cell 145: 2 Brusselator Variable A in Cell 145 [Cell 145] + Brusselator Variable B in Cell 145 [Cell 145] => 3 Brusselator Variable A in Cell 145 [Cell 145]
   rate = A_145^2 * B_145 * c
1664. Brusselator Conversion of B to A in Cell 146: 2 Brusselator Variable A in Cell 146 [Cell 146] + Brusselator Variable B in Cell 146 [Cell 146] => 3 Brusselator Variable A in Cell 146 [Cell 146]
   rate = A_146^2 * B_146 * c
1665. Brusselator Conversion of B to A in Cell 147: 2 Brusselator Variable A in Cell 147 [Cell 147] + Brusselator Variable B in Cell 147 [Cell 147] => 3 Brusselator Variable A in Cell 147 [Cell 147]
   rate = A_147^2 * B_147 * c
1666. Brusselator Conversion of B to A in Cell 148: 2 Brusselator Variable A in Cell 148 [Cell 148] + Brusselator Variable B in Cell 148 [Cell 148] => 3 Brusselator Variable A in Cell 148 [Cell 148]
   rate = A_148^2 * B_148 * c
1667. Brusselator Conversion of B to A in Cell 149: 2 Brusselator Variable A in Cell 149 [Cell 149] + Brusselator Variable B in Cell 149 [Cell 149] => 3 Brusselator Variable A in Cell 149 [Cell 149]
   rate = A_149^2 * B_149 * c
1668. Brusselator Conversion of B to A in Cell 150: 2 Brusselator Variable A in Cell 150 [Cell 150] + Brusselator Variable B in Cell 150 [Cell 150] => 3 Brusselator Variable A in Cell 150 [Cell 150]
   rate = A_150^2 * B_150 * c
1669. Brusselator Conversion of B to A in Cell 151: 2 Brusselator Variable A in Cell 151 [Cell 151] + Brusselator Variable B in Cell 151 [Cell 151] => 3 Brusselator Variable A in Cell 151 [Cell 151]
   rate = A_151^2 * B_151 * c
1670. Brusselator Conversion of B to A in Cell 152: 2 Brusselator Variable A in Cell 152 [Cell 152] + Brusselator Variable B in Cell 152 [Cell 152] => 3 Brusselator Variable A in Cell 152 [Cell 152]
   rate = A_152^2 * B_152 * c
1671. Brusselator Conversion of B to A in Cell 153: 2 Brusselator Variable A in Cell 153 [Cell 153] + Brusselator Variable B in Cell 153 [Cell 153] => 3 Brusselator Variable A in Cell 153 [Cell 153]
   rate = A_153^2 * B_153 * c
1672. Brusselator Conversion of B to A in Cell 154: 2 Brusselator Variable A in Cell 154 [Cell 154] + Brusselator Variable B in Cell 154 [Cell 154] => 3 Brusselator Variable A in Cell 154 [Cell 154]
   rate = A_154^2 * B_154 * c
1673. Brusselator Conversion of B to A in Cell 155: 2 Brusselator Variable A in Cell 155 [Cell 155] + Brusselator Variable B in Cell 155 [Cell 155] => 3 Brusselator Variable A in Cell 155 [Cell 155]
   rate = A_155^2 * B_155 * c
1674. Brusselator Conversion of B to A in Cell 156: 2 Brusselator Variable A in Cell 156 [Cell 156] + Brusselator Variable B in Cell 156 [Cell 156] => 3 Brusselator Variable A in Cell 156 [Cell 156]
   rate = A_156^2 * B_156 * c
1675. Brusselator Conversion of B to A in Cell 157: 2 Brusselator Variable A in Cell 157 [Cell 157] + Brusselator Variable B in Cell 157 [Cell 157] => 3 Brusselator Variable A in Cell 157 [Cell 157]
   rate = A_157^2 * B_157 * c
1676. Brusselator Conversion of B to A in Cell 158: 2 Brusselator Variable A in Cell 158 [Cell 158] + Brusselator Variable B in Cell 158 [Cell 158] => 3 Brusselator Variable A in Cell 158 [Cell 158]
   rate = A_158^2 * B_158 * c
1677. Brusselator Conversion of B to A in Cell 159: 2 Brusselator Variable A in Cell 159 [Cell 159] + Brusselator Variable B in Cell 159 [Cell 159] => 3 Brusselator Variable A in Cell 159 [Cell 159]
   rate = A_159^2 * B_159 * c
1678. Brusselator Conversion of B to A in Cell 160: 2 Brusselator Variable A in Cell 160 [Cell 160] + Brusselator Variable B in Cell 160 [Cell 160] => 3 Brusselator Variable A in Cell 160 [Cell 160]
   rate = A_160^2 * B_160 * c
1679. Brusselator Conversion of B to A in Cell 161: 2 Brusselator Variable A in Cell 161 [Cell 161] + Brusselator Variable B in Cell 161 [Cell 161] => 3 Brusselator Variable A in Cell 161 [Cell 161]
   rate = A_161^2 * B_161 * c
1680. Brusselator Conversion of B to A in Cell 162: 2 Brusselator Variable A in Cell 162 [Cell 162] + Brusselator Variable B in Cell 162 [Cell 162] => 3 Brusselator Variable A in Cell 162 [Cell 162]
   rate = A_162^2 * B_162 * c
1681. Brusselator Conversion of B to A in Cell 163: 2 Brusselator Variable A in Cell 163 [Cell 163] + Brusselator Variable B in Cell 163 [Cell 163] => 3 Brusselator Variable A in Cell 163 [Cell 163]
   rate = A_163^2 * B_163 * c